MNXR137658: ferredoxin-NADP reductase

Reaction: ferrodoxin (oxidized form 4:2) + NADPH = ferrodoxin (reduced form 4:2) + NADP(+)
Not balanced or not checked.
EC numbers: 1.18.1.2 (ferredoxin--NADP(+) reductase)

The same reaction in each source database:
- ModelSEED rxn13705 (ferredoxin-NADP reductase; FN or): NADP + H+ + ferrodoxin (reduced form 4:2) = NADPH + ferrodoxin (oxidized form 4:2)
